Type: protein
Organism: Homo sapiens

Targets:
[this protein] up-regulates the activity of RIPK2 by binding. PMID 40185717
[this protein] up-regulates the activity of SPART by binding. PMID 20719964
[this protein] up-regulates the activity of TNFAIP3 by binding. PMID 18246070
[this protein] down-regulates the quantity of LATS1 by destabilization. PMID 31569999
[this protein] up-regulates the activity of H1-2 by polyubiquitination at Lys46. PMID 30517763
[this protein] destabilizes EGFR by polyubiquitination. PMID 12226085
[this protein] destabilizes ERBB4 by polyubiquitination. PMID 17463226
[this protein] destabilizes JUNB by polyubiquitination. PMID 11828324
[this protein] destabilizes LAPTM5 by polyubiquitination. PMID 22009753
[this protein] up-regulates SMAD2 by ubiquitination. PMID 15350225
[this protein] up-regulates the activity of TGIF1 by ubiquitination. PMID 20064471
[this protein] destabilizes BCL10 by ubiquitination. PMID 15082780
[this protein] destabilizes BID by ubiquitination. PMID 20392206
[this protein] destabilizes CD274 by ubiquitination. PMID 35638972
[this protein] down-regulates the quantity of CFLAR by ubiquitination. PMID 16469705
[this protein] down-regulates DTX1 by ubiquitination. PMID 17028573
[this protein] destabilizes ERBB4 by ubiquitination. PMID 18334649
[this protein] destabilizes FOXO1 by ubiquitination. PMID 29685903
[this protein] down-regulates GLI1 by ubiquitination. PMID 17115028, PMID 20818436
[this protein] down-regulates the quantity of GLIS3 by ubiquitination. PMID 26147758
[this protein] destabilizes LATS1 by ubiquitination. PMID 21212414
[this protein] destabilizes MAVS by ubiquitination at Lys420, Lys371. PMID 19881509
[this protein] down-regulates the activity of NFE2 by ubiquitination. PMID 18718448
[this protein] down-regulates NOTCH (protein family) by ubiquitination. PMID 10940313
[this protein] down-regulates NOTCH1 by ubiquitination. PMID 10940313
[this protein] destabilizes OCLN by ubiquitination. PMID 28542131
[this protein] down-regulates SMAD7 by ubiquitination. PMID 15946939
[this protein] down-regulates TNIP2 by ubiquitination. PMID 16469705
[this protein] destabilizes TP73 by ubiquitination. PMID 21093410
[this protein] down-regulates the activity of TRPC4 by ubiquitination. PMID 17110928
[this protein] down-regulates the activity of TRPV4 by ubiquitination. PMID 17110928

Regulator: ITCH
Identifier: Q96J02
Protein name: E3 ubiquitin-protein ligase Itchy homolog